7-cyano-7-deazaguanine biosynthesis in Bacillus cereus (strain 03BB102)

Class: Purine metabolism

Member: 7-cyano-7-deazaguanine synthase, gene queC (BCA_1395), UniProt C1EM49, EC 6.3.4.20
  7-carboxy-7-carbaguanine + NH4(+) + 2 ATP => 7-cyano-7-carbaguanine + 2 AMP + 2 diphosphate + 2 H(+) [RHEA:27982]
  7-carboxy-7-carbaguanine + ATP + H(+) => 7-carboxyadenylyl-7-carbaguanine + diphosphate [RHEA:85175]
  7-carboxyadenylyl-7-carbaguanine + NH4(+) => 7-amido-7-carbaguanine + AMP + 2 H(+) [RHEA:85179]
  7-amido-7-carbaguanine + ATP => 7-iminomethyladenylyl-7-carbaguanine + diphosphate [RHEA:85183]
  7-iminomethyladenylyl-7-carbaguanine => 7-cyano-7-carbaguanine + AMP + H(+) [RHEA:85187]
  Cofactors: Zn(2+)
  Function: Catalyzes the ATP-dependent conversion of 7-carboxy-7-deazaguanine (CDG) to 7-cyano-7-deazaguanine (preQ(0)).
  Evidence for the pathway: by sequence model
